2,2-Bis(4'-chlorophenyl)ethanol + H2O <=> Bis(4'-chlorophenyl)acetate + 4 H+
KEGG reaction R05251

[Equation]
2,2-Bis(4'-chlorophenyl)ethanol + H2O <=> Bis(4'-chlorophenyl)acetate + 4 H+

[Compounds]
- H2O (C00001, H2O)
- H+ (C00080, H)
- 2,2-Bis(4'-chlorophenyl)ethanol (C06639, C14H12Cl2O)
- Bis(4'-chlorophenyl)acetate (C06640, C14H10Cl2O2)

[Substrate-product pairs]
- 2,2-Bis(4'-chlorophenyl)ethanol / Bis(4'-chlorophenyl)acetate (RC00463)
